# GluR regulon

Organism: Caulobacter segnis ATCC 21756
Source: RegPrecise 3
Regulator type: Transcription factor
Size: 14 genes in 6 operons
Method: comparative genomics reconstruction; positions are relative to the first gene's start codon

Regulated operons:
- zwf-pgl-edd-glk. Site: TCATGACAACGTTGTCATAG at -34 (score 6.5). Genes: zwf (Cseg_1373): Glucose-6-phosphate 1-dehydrogenase (EC 1.1.1.49); pgl (Cseg_1374): 6-phosphogluconolactonase (EC 3.1.1.31), eukaryotic type; edd (Cseg_1375): Phosphogluconate dehydratase (EC 4.2.1.12); glk (Cseg_1376): Glucokinase (EC 2.7.1.2).
- pykA. Site: TTACGTCAACGTTTTCAGGC at -219 (score 4.6). Genes: pykA (Cseg_1380): Pyruvate kinase (EC 2.7.1.40).
- sucC-sucD-sucA-sucB. Site: GATGGAAAGCGTTGTCATCG at -224 (score 4.4). Genes: sucC (Cseg_3807): Succinyl-CoA ligase [ADP-forming] beta chain (EC 6.2.1.5); sucD (Cseg_3806): Succinyl-CoA ligase [ADP-forming] alpha chain (EC 6.2.1.5); sucA (Cseg_3805): 2-oxoglutarate dehydrogenase E1 component (EC 1.2.4.2); sucB (Cseg_3804): Dihydrolipoamide succinyltransferase component (E2) of 2-oxoglutarate dehydrogenase complex (EC 2.3.1.61).
- gluR. Site: CCATGACAGCCTTGTCATGG at -66 (score 6.3). Genes: gluR (Cseg_1378): Predicted transcriptional regulator for central carbohydrate metabolism, LacI family.
- ppdK. Site: TTTGGACAACGTTGTCATTG at -207 (score 5.6). Genes: ppdK (Cseg_1949): Pyruvate,phosphate dikinase (EC 2.7.9.1).
- gnl-gfo-xylB. Site: CCGTGACATCGCTGTCATGA at -117 (score 5.4). Genes: gnl (Cseg_2660): Gluconolactonase (EC 3.1.1.17); gfo (Cseg_2659): Glucose--fructose oxidoreductase precursor (EC 1.1.99.28) (GFOR); xylB (Cseg_2658): Endo-1,4-beta-xylanase (EC 3.2.1.8).

Biological process: Carbohydrate metabolism
Effector: Glucose
Regulator family: LacI
Regulator locus tag: Cseg_1378
Regulog: GluR - Caulobacterales
